ANKRD34C-AS1 (Homo sapiens): relations recorded in Comparative Toxicogenomics Database

ANKRD34C-AS1 is affected by fulvestrant [PMID 31601247].